EC 2.3.1.166: 2alpha-hydroxytaxane 2-O-benzoyltransferase (BRENDA)
Reaction: benzoyl-CoA + 10-deacetyl-2-debenzoylbaccatin III = CoA + 10-deacetylbaccatin III
Class: Transferases > Acyltransferases > Transferring groups other than aminoacyl groups
Synonyms: 2-O-benzoyltransferase, benzoyl-CoA:taxane 2alpha-O-benzoyltransferase, benzoyltransferase, taxane 2alpha-O-, mTBT, taxane 2alpha-O-benzoyltransferase, TBT
BRENDA pathways: taxol biosynthesis
KEGG pathways: Biosynthesis of secondary metabolites; Diterpenoid biosynthesis
MetaCyc pathways: taxol biosynthesis

Walker, K.; Croteau, R. Taxol biosynthesis: molecular cloning of a benzoyl-CoA:taxane 2alpha-O-benzoyltransferase cDNA from Taxus and functional expression in Escherichia coli (2000), Proc. Natl. Acad. Sci. USA, 97, 13591-13596.
Organisms: Taxus cuspidata
Protein: TBT (Q9FPW3)
Natural substrates and products: benzoyl-CoA + 10-deacetyl-2-debenzoylbaccatin III -> CoA + 10-deacetylbaccatin III
Substrates and products: benzoyl-CoA + 2-debenzoyl-7,13-diacetylbaccatin III -> CoA + 7,13-diacetylbaccatin III (2-debenzoyl-7,13-diacetylbaccatin III is a semisynthetic substrate); enzyme does not benzoylate the 1beta-, 7beta-, 10beta- or 13alpha-hydroxyl groups of 10-deacetylbaccatin III, nor does it benzoylate the 2alpha- or 5alpha-hydroxyl groups of taxa-4(20),11(12)-dien-2alpha,5alpha-diol, acetyl-CoA no cosubstrate
KM: 0.3 mM for benzoyl-CoA; 0.64 mM for 2-debenzoyl-7,13-diacetylbaccatin III
Subunits: ca. x * 50000, SDS-PAGE
Molecular weight: 50000 Da (ca. x * 50000, SDS-PAGE); 50090 Da (calculated from sequence of cDNA)
pH optimum: 8
pH range: 6.5-9.9
Temperature optimum: 31 °C (enzyme assay)
Cloning: expressed in Escherichia coli JM109
Purification: partially

Zhao, D.; Li, L.; Wang, Q.; Kai, G.; Wang, X.; Wang, L.; Sun, X.; Tang, K. Cloning of taxane 2alpha-O-benzoyltransferase (TBT) genomic DNA from Taxus (2006), Biologia, 61, 327-329.
Organisms: Taxus cuspidata, Taxus wallichiana var. wallichiana
Protein: TBT (Q1X858) [Taxus wallichiana var. wallichiana]

DeJong, J.H.; Liu, Y.; Bollon, A.P.; Long, R.M.; Jennewein, S.; Williams, D.; Croteau, R.B. Genetic engineering of taxol biosynthetic genes in Saccharomyces cerevisiae (2006), Biotechnol. Bioeng., 93, 212-224.
Organisms: Taxus brevifolia
Variants: functional expression in Saccharomyces cerevisiae for reconstruction of taxoid biosynthesis
Subunits: x * 50000, SDS-PAGE
Molecular weight: 50000 x * 50000, SDS-PAGE

Zhao, D.; Wang, Q.; Kai, G.; Wang, X.; Lin, J.; Pi, Y.; Miao, Z.; Sun, X.; Tang, K. Molecular cloning and characterization of cDNA encoding taxane 2alpha-O-benzoyltransferase, catalyzing taxol biosynthesis from Taxus media (2006), J. Biol. Sci., 6, 651-658.
Organisms: Taxus x media
Substrates and products: benzoyl-CoA + 2-debenzoyl-7,13-diacetylbaccatin III -> CoA + 7,13-diacetylbaccatin III
Source tissue: leaf; no expression in fruit and stem
Subunits: x * 50090, SDS-PAGE
Molecular weight: 50090 Da (x * 50090, SDS-PAGE)
pI: 6.3 (calculated)
Names used: TBT

Nawarathne, I.N.; Walker, K.D. Point mutations (Q19P and N23K) increase the operational solubility of a 2alpha-O-benzoyltransferase that conveys various acyl groups from CoA to a taxane acceptor (2010), J. Nat. Prod., 73, 151-159.
Organisms: Taxus cuspidata
Protein: TBT (Q9FPW3)
Substrates and products: benzoyl-CoA + (2alpha,5beta,7beta,10beta,13alpha)-1-hydroxy-9-oxo-5,20-epoxytax-11-ene-2,4,7,10,13-pentayl pentaacetate -> CoA + ?; benzoyl-CoA + (2alpha,5beta,7beta,10beta,13alpha)-4,7,10,13-tetrakis(acetyloxy)-1-hydroxy-9-oxo-5,20-epoxytax-11-en-2-yl (2E)-but-2-enoate -> CoA + ?; benzoyl-CoA + (2alpha,5beta,7beta,10beta,13alpha)-4,7,10,13-tetrakis(acetyloxy)-1-hydroxy-9-oxo-5,20-epoxytax-11-en-2-yl 1,3-thiazole-5-carboxylate -> CoA + ?; benzoyl-CoA + (2alpha,5beta,7beta,10beta,13alpha)-4,7,10,13-tetrakis(acetyloxy)-1-hydroxy-9-oxo-5,20-epoxytax-11-en-2-yl 2-fluorobenzoate -> CoA + ?; benzoyl-CoA + (2alpha,5beta,7beta,10beta,13alpha)-4,7,10,13-tetrakis(acetyloxy)-1-hydroxy-9-oxo-5,20-epoxytax-11-en-2-yl 2-methylpropanoate -> CoA + ?; benzoyl-CoA + (2alpha,5beta,7beta,10beta,13alpha)-4,7,10,13-tetrakis(acetyloxy)-1-hydroxy-9-oxo-5,20-epoxytax-11-en-2-yl 3-fluorobenzoate -> CoA + ?; benzoyl-CoA + (2alpha,5beta,7beta,10beta,13alpha)-4,7,10,13-tetrakis(acetyloxy)-1-hydroxy-9-oxo-5,20-epoxytax-11-en-2-yl 3-methylbenzoate -> CoA + ?; benzoyl-CoA + (2alpha,5beta,7beta,10beta,13alpha)-4,7,10,13-tetrakis(acetyloxy)-1-hydroxy-9-oxo-5,20-epoxytax-11-en-2-yl 4-chlorobenzoate -> CoA + ?; benzoyl-CoA + (2alpha,5beta,7beta,10beta,13alpha)-4,7,10,13-tetrakis(acetyloxy)-1-hydroxy-9-oxo-5,20-epoxytax-11-en-2-yl 4-fluorobenzoate -> CoA + ?; benzoyl-CoA + (2alpha,5beta,7beta,10beta,13alpha)-4,7,10,13-tetrakis(acetyloxy)-1-hydroxy-9-oxo-5,20-epoxytax-11-en-2-yl 4-methylbenzoate -> CoA + ?; benzoyl-CoA + (2alpha,5beta,7beta,10beta,13alpha)-4,7,10,13-tetrakis(acetyloxy)-1-hydroxy-9-oxo-5,20-epoxytax-11-en-2-yl benzoate -> CoA + ?; benzoyl-CoA + (2alpha,5beta,7beta,10beta,13alpha)-4,7,10,13-tetrakis(acetyloxy)-1-hydroxy-9-oxo-5,20-epoxytax-11-en-2-yl butanoate -> CoA + ?; benzoyl-CoA + (2alpha,5beta,7beta,10beta,13alpha)-4,7,10,13-tetrakis(acetyloxy)-1-hydroxy-9-oxo-5,20-epoxytax-11-en-2-yl cyclohexanecarboxylate -> CoA + ?; benzoyl-CoA + (2alpha,5beta,7beta,10beta,13alpha)-4,7,10,13-tetrakis(acetyloxy)-1-hydroxy-9-oxo-5,20-epoxytax-11-en-2-yl furan-2-carboxylate -> CoA + ?; benzoyl-CoA + (2alpha,5beta,7beta,10beta,13alpha)-4,7,10,13-tetrakis(acetyloxy)-1-hydroxy-9-oxo-5,20-epoxytax-11-en-2-yl furan-3-carboxylate -> CoA + ?; benzoyl-CoA + (2alpha,5beta,7beta,10beta,13alpha)-4,7,10,13-tetrakis(acetyloxy)-1-hydroxy-9-oxo-5,20-epoxytax-11-en-2-yl hexanoate -> CoA + ?; benzoyl-CoA + (2alpha,5beta,7beta,10beta,13alpha)-4,7,10,13-tetrakis(acetyloxy)-1-hydroxy-9-oxo-5,20-epoxytax-11-en-2-yl propanoate -> CoA + ?; benzoyl-CoA + (2alpha,5beta,7beta,10beta,13alpha)-4,7,10,13-tetrakis(acetyloxy)-1-hydroxy-9-oxo-5,20-epoxytax-11-en-2-yl thiophene-2-carboxylate -> CoA + ?; benzoyl-CoA + (2alpha,5beta,7beta,10beta,13alpha)-4,7,10,13-tetrakis(acetyloxy)-1-hydroxy-9-oxo-5,20-epoxytax-11-en-2-yl thiophene-3-carboxylate -> CoA + ?; benzoyl-CoA + [13-3H]-7,13-O,O-diacetyl-2-O-debenzoylbaccatin III -> CoA + ?
KM: 0.0064 mM for (2alpha,5beta,7beta,10beta,13alpha)-4,7,10,13-tetrakis(acetyloxy)-1-hydroxy-9-oxo-5,20-epoxytax-11-en-2-yl furan-3-carboxylate (reaction was performed with mutant mTBT); 0.012 mM for (2alpha,5beta,7beta,10beta,13alpha)-4,7,10,13-tetrakis(acetyloxy)-1-hydroxy-9-oxo-5,20-epoxytax-11-en-2-yl 4-methylbenzoate (reaction was performed with mutant mTBT); 0.042 mM for (2alpha,5beta,7beta,10beta,13alpha)-4,7,10,13-tetrakis(acetyloxy)-1-hydroxy-9-oxo-5,20-epoxytax-11-en-2-yl 4-chlorobenzoate (reaction was performed with mutant mTBT); 0.042 mM for (2alpha,5beta,7beta,10beta,13alpha)-4,7,10,13-tetrakis(acetyloxy)-1-hydroxy-9-oxo-5,20-epoxytax-11-en-2-yl hexanoate (reaction was performed with mutant mTBT); 0.045 mM for (2alpha,5beta,7beta,10beta,13alpha)-4,7,10,13-tetrakis(acetyloxy)-1-hydroxy-9-oxo-5,20-epoxytax-11-en-2-yl thiophene-2-carboxylate (reaction was performed with mutant mTBT); 0.049 mM for (2alpha,5beta,7beta,10beta,13alpha)-4,7,10,13-tetrakis(acetyloxy)-1-hydroxy-9-oxo-5,20-epoxytax-11-en-2-yl (2E)-but-2-enoate (reaction was performed with mutant mTBT); 0.055 mM for (2alpha,5beta,7beta,10beta,13alpha)-4,7,10,13-tetrakis(acetyloxy)-1-hydroxy-9-oxo-5,20-epoxytax-11-en-2-yl 2-methylpropanoate (reaction was performed with mutant mTBT); 0.057 mM for (2alpha,5beta,7beta,10beta,13alpha)-4,7,10,13-tetrakis(acetyloxy)-1-hydroxy-9-oxo-5,20-epoxytax-11-en-2-yl butanoate (reaction was performed with mutant mTBT); 0.11 mM for (2alpha,5beta,7beta,10beta,13alpha)-4,7,10,13-tetrakis(acetyloxy)-1-hydroxy-9-oxo-5,20-epoxytax-11-en-2-yl benzoate (reaction was performed with mutant mTBT); 0.12 mM for (2alpha,5beta,7beta,10beta,13alpha)-4,7,10,13-tetrakis(acetyloxy)-1-hydroxy-9-oxo-5,20-epoxytax-11-en-2-yl 4-fluorobenzoate (reaction was performed with mutant mTBT); 0.12 mM for (2alpha,5beta,7beta,10beta,13alpha)-4,7,10,13-tetrakis(acetyloxy)-1-hydroxy-9-oxo-5,20-epoxytax-11-en-2-yl propanoate (reaction was performed with mutant mTBT); 0.12 mM for (2alpha,5beta,7beta,10beta,13alpha)-4,7,10,13-tetrakis(acetyloxy)-1-hydroxy-9-oxo-5,20-epoxytax-11-en-2-yl furan-2-carboxylate (reaction was performed with mutant mTBT); 0.17 mM for (2alpha,5beta,7beta,10beta,13alpha)-4,7,10,13-tetrakis(acetyloxy)-1-hydroxy-9-oxo-5,20-epoxytax-11-en-2-yl 2-fluorobenzoate (reaction was performed with mutant mTBT); 0.18 mM for (2alpha,5beta,7beta,10beta,13alpha)-4,7,10,13-tetrakis(acetyloxy)-1-hydroxy-9-oxo-5,20-epoxytax-11-en-2-yl thiophene-3-carboxylate (reaction was performed with mutant mTBT); 0.27 mM for (2alpha,5beta,7beta,10beta,13alpha)-4,7,10,13-tetrakis(acetyloxy)-1-hydroxy-9-oxo-5,20-epoxytax-11-en-2-yl 3-fluorobenzoate (reaction was performed with mutant mTBT); 0.37 mM for (2alpha,5beta,7beta,10beta,13alpha)-4,7,10,13-tetrakis(acetyloxy)-1-hydroxy-9-oxo-5,20-epoxytax-11-en-2-yl 1,3-thiazole-5-carboxylate (reaction was performed with mutant mTBT); 0.51 mM for (2alpha,5beta,7beta,10beta,13alpha)-1-hydroxy-9-oxo-5,20-epoxytax-11-ene-2,4,7,10,13-pentayl pentaacetate (reaction was performed with mutant mTBT)
kcat: 0.000004 s-1 for (2alpha,5beta,7beta,10beta,13alpha)-4,7,10,13-tetrakis(acetyloxy)-1-hydroxy-9-oxo-5,20-epoxytax-11-en-2-yl cyclohexanecarboxylate (reaction was performed with mutant mTBT); 0.00004 s-1 for (2alpha,5beta,7beta,10beta,13alpha)-4,7,10,13-tetrakis(acetyloxy)-1-hydroxy-9-oxo-5,20-epoxytax-11-en-2-yl 3-methylbenzoate; 0.00017 s-1 for (2alpha,5beta,7beta,10beta,13alpha)-4,7,10,13-tetrakis(acetyloxy)-1-hydroxy-9-oxo-5,20-epoxytax-11-en-2-yl hexanoate (reaction was performed with mutant mTBT); 0.00023 s-1 for (2alpha,5beta,7beta,10beta,13alpha)-4,7,10,13-tetrakis(acetyloxy)-1-hydroxy-9-oxo-5,20-epoxytax-11-en-2-yl furan-3-carboxylate (reaction was performed with mutant mTBT); 0.00027 s-1 for (2alpha,5beta,7beta,10beta,13alpha)-4,7,10,13-tetrakis(acetyloxy)-1-hydroxy-9-oxo-5,20-epoxytax-11-en-2-yl 4-chlorobenzoate (reaction was performed with mutant mTBT); 0.00035 s-1 for (2alpha,5beta,7beta,10beta,13alpha)-4,7,10,13-tetrakis(acetyloxy)-1-hydroxy-9-oxo-5,20-epoxytax-11-en-2-yl 4-methylbenzoate (reaction was performed with mutant mTBT); 0.00038 s-1 for (2alpha,5beta,7beta,10beta,13alpha)-4,7,10,13-tetrakis(acetyloxy)-1-hydroxy-9-oxo-5,20-epoxytax-11-en-2-yl 2-methylpropanoate (reaction was performed with mutant mTBT); 0.00125 s-1 for (2alpha,5beta,7beta,10beta,13alpha)-4,7,10,13-tetrakis(acetyloxy)-1-hydroxy-9-oxo-5,20-epoxytax-11-en-2-yl 3-fluorobenzoate (reaction was performed with mutant mTBT); 0.00127 s-1 for (2alpha,5beta,7beta,10beta,13alpha)-4,7,10,13-tetrakis(acetyloxy)-1-hydroxy-9-oxo-5,20-epoxytax-11-en-2-yl 4-fluorobenzoate (reaction was performed with mutant mTBT); 0.00183 s-1 for (2alpha,5beta,7beta,10beta,13alpha)-4,7,10,13-tetrakis(acetyloxy)-1-hydroxy-9-oxo-5,20-epoxytax-11-en-2-yl furan-2-carboxylate (reaction was performed with mutant mTBT); 0.00217 s-1 for (2alpha,5beta,7beta,10beta,13alpha)-4,7,10,13-tetrakis(acetyloxy)-1-hydroxy-9-oxo-5,20-epoxytax-11-en-2-yl thiophene-2-carboxylate (reaction was performed with mutant mTBT); 0.00217 s-1 for (2alpha,5beta,7beta,10beta,13alpha)-4,7,10,13-tetrakis(acetyloxy)-1-hydroxy-9-oxo-5,20-epoxytax-11-en-2-yl 1,3-thiazole-5-carboxylate (reaction was performed with mutant mTBT); 0.00317 s-1 for (2alpha,5beta,7beta,10beta,13alpha)-4,7,10,13-tetrakis(acetyloxy)-1-hydroxy-9-oxo-5,20-epoxytax-11-en-2-yl benzoate (reaction was performed with mutant mTBT); 0.00417 s-1 for (2alpha,5beta,7beta,10beta,13alpha)-1-hydroxy-9-oxo-5,20-epoxytax-11-ene-2,4,7,10,13-pentayl pentaacetate (reaction was performed with mutant mTBT); 0.00583 s-1 for (2alpha,5beta,7beta,10beta,13alpha)-4,7,10,13-tetrakis(acetyloxy)-1-hydroxy-9-oxo-5,20-epoxytax-11-en-2-yl propanoate (reaction was performed with mutant mTBT); 0.0085 s-1 for (2alpha,5beta,7beta,10beta,13alpha)-4,7,10,13-tetrakis(acetyloxy)-1-hydroxy-9-oxo-5,20-epoxytax-11-en-2-yl thiophene-3-carboxylate (reaction was performed with mutant mTBT); 0.01083 s-1 for (2alpha,5beta,7beta,10beta,13alpha)-4,7,10,13-tetrakis(acetyloxy)-1-hydroxy-9-oxo-5,20-epoxytax-11-en-2-yl 2-fluorobenzoate (reaction was performed with mutant mTBT); 0.02 s-1 for (2alpha,5beta,7beta,10beta,13alpha)-4,7,10,13-tetrakis(acetyloxy)-1-hydroxy-9-oxo-5,20-epoxytax-11-en-2-yl butanoate (reaction was performed with mutant mTBT); 0.02833 s-1 for (2alpha,5beta,7beta,10beta,13alpha)-4,7,10,13-tetrakis(acetyloxy)-1-hydroxy-9-oxo-5,20-epoxytax-11-en-2-yl (2E)-but-2-enoate (reaction was performed with mutant mTBT)
kcat/KM: 0.00292 mM-1 s-1 for (2alpha,5beta,7beta,10beta,13alpha)-4,7,10,13-tetrakis(acetyloxy)-1-hydroxy-9-oxo-5,20-epoxytax-11-en-2-yl 4-methylbenzoate (reaction was performed with mutant mTBT); 0.00397 mM-1 s-1 for (2alpha,5beta,7beta,10beta,13alpha)-4,7,10,13-tetrakis(acetyloxy)-1-hydroxy-9-oxo-5,20-epoxytax-11-en-2-yl hexanoate (reaction was performed with mutant mTBT); 0.00463 mM-1 s-1 for (2alpha,5beta,7beta,10beta,13alpha)-4,7,10,13-tetrakis(acetyloxy)-1-hydroxy-9-oxo-5,20-epoxytax-11-en-2-yl 3-fluorobenzoate (reaction was performed with mutant mTBT); 0.00586 mM-1 s-1 for (2alpha,5beta,7beta,10beta,13alpha)-4,7,10,13-tetrakis(acetyloxy)-1-hydroxy-9-oxo-5,20-epoxytax-11-en-2-yl 1,3-thiazole-5-carboxylate (reaction was performed with mutant mTBT); 0.00635 mM-1 s-1 for (2alpha,5beta,7beta,10beta,13alpha)-4,7,10,13-tetrakis(acetyloxy)-1-hydroxy-9-oxo-5,20-epoxytax-11-en-2-yl 4-chlorobenzoate (reaction was performed with mutant mTBT); 0.00697 mM-1 s-1 for (2alpha,5beta,7beta,10beta,13alpha)-4,7,10,13-tetrakis(acetyloxy)-1-hydroxy-9-oxo-5,20-epoxytax-11-en-2-yl 2-methylpropanoate (reaction was performed with mutant mTBT); 0.00818 mM-1 s-1 for (2alpha,5beta,7beta,10beta,13alpha)-1-hydroxy-9-oxo-5,20-epoxytax-11-ene-2,4,7,10,13-pentayl pentaacetate (reaction was performed with mutant mTBT); 0.01056 mM-1 s-1 for (2alpha,5beta,7beta,10beta,13alpha)-4,7,10,13-tetrakis(acetyloxy)-1-hydroxy-9-oxo-5,20-epoxytax-11-en-2-yl 4-fluorobenzoate (reaction was performed with mutant mTBT); 0.01528 mM-1 s-1 for (2alpha,5beta,7beta,10beta,13alpha)-4,7,10,13-tetrakis(acetyloxy)-1-hydroxy-9-oxo-5,20-epoxytax-11-en-2-yl furan-2-carboxylate (reaction was performed with mutant mTBT); 0.0288 mM-1 s-1 for (2alpha,5beta,7beta,10beta,13alpha)-4,7,10,13-tetrakis(acetyloxy)-1-hydroxy-9-oxo-5,20-epoxytax-11-en-2-yl benzoate (reaction was performed with mutant mTBT); 0.03646 mM-1 s-1 for (2alpha,5beta,7beta,10beta,13alpha)-4,7,10,13-tetrakis(acetyloxy)-1-hydroxy-9-oxo-5,20-epoxytax-11-en-2-yl furan-3-carboxylate (reaction was performed with mutant mTBT); 0.04722 mM-1 s-1 for (2alpha,5beta,7beta,10beta,13alpha)-4,7,10,13-tetrakis(acetyloxy)-1-hydroxy-9-oxo-5,20-epoxytax-11-en-2-yl thiophene-3-carboxylate (reaction was performed with mutant mTBT); 0.04815 mM-1 s-1 for (2alpha,5beta,7beta,10beta,13alpha)-4,7,10,13-tetrakis(acetyloxy)-1-hydroxy-9-oxo-5,20-epoxytax-11-en-2-yl thiophene-2-carboxylate (reaction was performed with mutant mTBT); 0.04858 mM-1 s-1 for (2alpha,5beta,7beta,10beta,13alpha)-4,7,10,13-tetrakis(acetyloxy)-1-hydroxy-9-oxo-5,20-epoxytax-11-en-2-yl propanoate (reaction was performed with mutant mTBT); 0.06371 mM-1 s-1 for (2alpha,5beta,7beta,10beta,13alpha)-4,7,10,13-tetrakis(acetyloxy)-1-hydroxy-9-oxo-5,20-epoxytax-11-en-2-yl 2-fluorobenzoate (reaction was performed with mutant mTBT); 0.3509 mM-1 s-1 for (2alpha,5beta,7beta,10beta,13alpha)-4,7,10,13-tetrakis(acetyloxy)-1-hydroxy-9-oxo-5,20-epoxytax-11-en-2-yl butanoate (reaction was performed with mutant mTBT); 0.5782 mM-1 s-1 for (2alpha,5beta,7beta,10beta,13alpha)-4,7,10,13-tetrakis(acetyloxy)-1-hydroxy-9-oxo-5,20-epoxytax-11-en-2-yl (2E)-but-2-enoate (reaction was performed with mutant mTBT)
Variants: Q19P/N23K (enzyme with this mutations, named mTBT, partitions into the soluble (active) enzyme fraction about 5fold greater than the wild-type enzyme)
Molecular weight: 52000 Da (SDS-PAGE)
Cloning: expressed as wild type and mutant protein in Escherichia coli
Names used: 2-O-benzoyltransferase; mTBT (mutant, which partitions into the soluble (active) enzyme fraction about 5fold greater than the wild-type enzyme and therefore allows enzymatical investigations); TBT